Acetylcysteine (part 12 of 23)
Homo sapiens, Comparative Toxicogenomics Database, MeSH D000111

- Acetylcysteine inhibits the reaction [Mimosine results in increased cleavage of TNFRSF1A protein] (PMID 15550384)
- Acetylcysteine inhibits the reaction [TNFSF10 protein results in increased abundance of Reactive Nitrogen Species] (PMID 20971099)
- Acetylcysteine inhibits the reaction [TNFSF10 protein results in increased abundance of Reactive Oxygen Species] (PMID 20971099)
- Acetylcysteine inhibits the reaction [TNFSF10 protein results in increased chemical synthesis of Reactive Oxygen Species] (PMID 23711929)
- Acetylcysteine inhibits the reaction [TNFSF10 protein results in increased expression of TP53 protein] (PMID 23711929)
- Acetylcysteine inhibits the reaction [TNFSF10 protein results in increased expression of VDAC1 protein] (PMID 23711929)
- Acetylcysteine inhibits the reaction [Particulate Matter results in increased expression of TNFSF4 mRNA] (PMID 20974985)
- Acetylcysteine inhibits the reaction [Vehicle Emissions results in increased expression of TNFSF4 mRNA] (PMID 20974985)
- Acetylcysteine inhibits the reaction [manumycin results in decreased expression of TNPO1] (PMID 19409983)
- Acetylcysteine inhibits the reaction [[mono-(2-ethylhexyl)phthalate co-treated with Carbonyl Cyanide m-Chlorophenyl Hydrazone] results in increased degradation of TOMM20 protein] (PMID 33161305)
- Acetylcysteine affects the reaction [4-biphenylamine affects the expression of TP53 protein] (PMID 32905825)
- [Acetylcysteine co-treated with N,N,N',N'-tetrakis(2-pyridylmethyl)ethylenediamine] inhibits the reaction [[Zinc Sulfate co-treated with prolinedithiocarbamate] results in decreased expression of TP53 protein] (PMID 18951928)
- Acetylcysteine inhibits the reaction [2,2'-azobis(2-amidinopropane) results in increased phosphorylation of TP53 protein] (PMID 30555576)
- Acetylcysteine inhibits the reaction [2,3,5-trichloro-6-phenyl-(1,4)benzoquinone results in increased expression of TP53 protein] (PMID 26451628)
- Acetylcysteine inhibits the reaction [2,3,5-trichloro-6-phenyl-(1,4)benzoquinone results in increased expression of TP53 protein modified form] (PMID 26451628)
- Acetylcysteine inhibits the reaction [2-hydroxy-3',5,5'-trimethoxychalcone results in increased expression of TP53 protein] (PMID 30408460)
- Acetylcysteine inhibits the reaction [3-(2-hydroxy-4-(1,1-dimethylheptyl)phenyl)-4-(3-hydroxypropyl)cyclohexanol results in increased expression of TP53 protein] (PMID 32540572)
- Acetylcysteine inhibits the reaction [Aristolochic Acids results in increased phosphorylation of TP53 protein] (PMID 24792323)
- Acetylcysteine inhibits the reaction [Arsenic Trioxide results in increased expression of TP53 mRNA] (PMID 32017938)
- Acetylcysteine inhibits the reaction [Arsenic Trioxide results in increased expression of TP53 protein] (PMID 15904916, 32017938)
- Acetylcysteine inhibits the reaction [arsenite results in increased expression of TP53 protein] (PMID 22260869)
- Acetylcysteine inhibits the reaction [[Ascorbic Acid co-treated with Zinc Acetate co-treated with motexafin gadolinium] results in decreased expression of TP53 protein] (PMID 20530418)
- Acetylcysteine inhibits the reaction [Camptothecin results in increased expression of TP53 protein modified form] (PMID 17555331)
- Acetylcysteine inhibits the reaction [Capsaicin results in increased phosphorylation of TP53 protein] (PMID 14871840)
- Acetylcysteine inhibits the reaction [[Cisplatin co-treated with Arsenic Trioxide] results in increased phosphorylation of TP53 protein] (PMID 29944906)
- Acetylcysteine inhibits the reaction [Cisplatin results in increased expression of TP53] (PMID 15496615)
- Acetylcysteine inhibits the reaction [Cisplatin results in increased expression of TP53 protein] (PMID 29962303)
- Acetylcysteine inhibits the reaction [Cisplatin results in increased glutathionylation of TP53 protein] (PMID 17555331)
- Acetylcysteine inhibits the reaction [cobaltous chloride results in increased expression of and results in increased activity of TP53 protein] (PMID 10951577)
- Acetylcysteine inhibits the reaction [cyadox results in increased expression of TP53 mRNA] (PMID 30265530)
- Acetylcysteine inhibits the reaction [cypermethrin results in increased expression of TP53 mRNA] (PMID 29945211)
- Acetylcysteine inhibits the reaction [diallyl disulfide results in increased expression of TP53 protein] (PMID 19202565)
- Acetylcysteine inhibits the reaction [dorsomorphin results in increased expression of and results in increased phosphorylation of TP53 protein] (PMID 23274516)
- Acetylcysteine inhibits the reaction [Doxorubicin results in increased expression of TP53 protein] (PMID 22927544)
- Acetylcysteine inhibits the reaction [Fingolimod Hydrochloride results in increased phosphorylation of TP53 protein] (PMID 25939952)
- Acetylcysteine inhibits the reaction [hesperetin results in increased expression of TP53 protein] (PMID 37487865)
- Acetylcysteine inhibits the reaction [Hydrogen Peroxide results in increased expression of TP53 mRNA] (PMID 9535218)
- Acetylcysteine inhibits the reaction [Hydrogen Peroxide results in increased expression of TP53 protein] (PMID 9535218)
- Acetylcysteine inhibits the reaction [hydroquinone results in increased expression of TP53 protein] (PMID 35123993)
- Acetylcysteine inhibits the reaction [icaritin results in increased phosphorylation of TP53 protein] (PMID 38431053)
- Acetylcysteine inhibits the reaction [Methotrexate results in increased expression of TP53 mRNA] (PMID 22183962)
- Acetylcysteine inhibits the reaction [Methotrexate results in increased expression of TP53 protein] (PMID 24967384)
- Acetylcysteine inhibits the reaction [N-acetylsphingosine results in increased expression of TP53 mRNA] (PMID 9535218)
- Acetylcysteine inhibits the reaction [N-acetylsphingosine results in increased expression of TP53 protein] (PMID 9535218)
- Acetylcysteine inhibits the reaction [Oxaliplatin results in increased expression of TP53 protein] (PMID 19728331)
- Acetylcysteine inhibits the reaction [Oxygen deficiency results in increased expression of TP53 protein] (PMID 10951577)
- Acetylcysteine inhibits the reaction [Particulate Matter results in decreased expression of TP53 protein] (PMID 26942697)
- Acetylcysteine inhibits the reaction [perfosfamide results in increased expression of TP53] (PMID 18034189)
- Acetylcysteine inhibits the reaction [Phytochemicals results in increased phosphorylation of TP53 protein] (PMID 25305377)
- Acetylcysteine inhibits the reaction [Reactive Oxygen Species affects the localization of TP53 protein] (PMID 26884717)
- Acetylcysteine inhibits the reaction [thymoquinone results in increased expression of TP53 protein] (PMID 31433961)
- Acetylcysteine inhibits the reaction [TP53 protein results in increased abundance of Reactive Oxygen Species] (PMID 15059885)
- Acetylcysteine inhibits the reaction [usnic acid results in increased expression of TP53 protein] (PMID 31715134)
- Acetylcysteine inhibits the reaction [[Zinc Sulfate co-treated with prolinedithiocarbamate] results in decreased expression of TP53 protein] (PMID 18951928)
- Acetylcysteine promotes the reaction [Chlorine results in increased expression of TP53 protein modified form] (PMID 35065218)
- [chloroquine diphosphate co-treated with Acetylcysteine] results in decreased localization of TP53 protein (PMID 38311193)
- [Hydroxychloroquine co-treated with Acetylcysteine] results in decreased localization of TP53 protein (PMID 38311193)
- Acetylcysteine inhibits the reaction [elesclomol results in increased expression of TRIB3 mRNA] (PMID 18723479)
- Acetylcysteine inhibits the reaction [Resveratrol results in increased phosphorylation of TRIM28 protein] (PMID 24933654)
- Acetylcysteine inhibits the reaction [[allyl isothiocyanate results in increased activity of TRPA1 protein] which results in increased uptake of Calcium] (PMID 27738742)
- Acetylcysteine inhibits the reaction [[Mustard Gas results in increased activity of TRPA1 protein] which results in increased uptake of Calcium] (PMID 27738742)
- Acetylcysteine inhibits the reaction [Particulate Matter results in increased expression of TSLP mRNA] (PMID 18049884, 29753051)
- Acetylcysteine inhibits the reaction [Vehicle Emissions results in increased expression of TSLP mRNA] (PMID 18049884)
- Acetylcysteine inhibits the reaction [Particulate Matter results in decreased expression of TUBB3 mRNA] (PMID 28153600)
- Acetylcysteine inhibits the reaction [Acrolein results in increased oxidation of TXN protein] (PMID 18023956)
- Acetylcysteine inhibits the reaction [indole-3-carbinol results in decreased expression of TXN protein] (PMID 33118390)
- Acetylcysteine inhibits the reaction [Mercuric Chloride results in decreased expression of TXN protein] (PMID 17959236)
- Acetylcysteine inhibits the reaction [NCX 4040 results in increased oxidation of TXN1 protein] (PMID 18922898)
- Acetylcysteine inhibits the reaction [[Cadmium Chloride results in increased abundance of Cadmium] which results in increased expression of TXNIP mRNA] (PMID 37300869)
- Acetylcysteine inhibits the reaction [[Cadmium Chloride results in increased abundance of Cadmium] which results in increased expression of TXNIP protein] (PMID 37300869)
- Acetylcysteine inhibits the reaction [Acrolein results in increased expression of TXNRD1 mRNA] (PMID 15652504)
- Curcumin affects the reaction [Acetylcysteine results in increased expression of UBA7 protein] (PMID 25649257)
- epigallocatechin gallate affects the reaction [Acetylcysteine results in increased expression of UBA7 protein] (PMID 25649257)
- Resveratrol affects the reaction [Acetylcysteine results in increased expression of UBA7 protein] (PMID 25649257)
- Acetylcysteine inhibits the reaction [elesclomol results in increased expression of UFM1 mRNA] (PMID 18723479)
- [1,12-benzoperylene co-treated with Acetylcysteine] results in increased expression of ULK1 mRNA (PMID 39701484)
- Acetylcysteine inhibits the reaction [Artesunate results in increased phosphorylation of ULK1 protein] (PMID 33002460)
- Acetylcysteine inhibits the reaction [cucurbitacin E results in decreased expression of and results in decreased phosphorylation of ULK1 protein] (PMID 27106530)
- [Chloroquine co-treated with Acetylcysteine] results in decreased expression of ULK1 mRNA (PMID 39701484)
- Acetylcysteine inhibits the reaction [elesclomol results in increased expression of USPL1 mRNA] (PMID 18723479)
- Acetylcysteine inhibits the reaction [Arsenic Trioxide results in increased expression of UVRAG mRNA] (PMID 29307831)
- Acetylcysteine inhibits the reaction [2,3,5-trichloro-6-phenyl-(1,4)benzoquinone results in increased expression of VCAM1 protein] (PMID 35349355)
- Acetylcysteine inhibits the reaction [Lipopolysaccharides results in increased expression of VCAM1 protein] (PMID 12615669)
- Acetylcysteine inhibits the reaction [Particulate Matter results in increased expression of VCAM1 protein] (PMID 25876056)
- Acetylcysteine inhibits the reaction [tetrachlorobenzoquinone results in increased expression of VCAM1 protein] (PMID 26901245)
- Acetylcysteine inhibits the reaction [Tetradecanoylphorbol Acetate results in increased expression of VCAM1 protein] (PMID 12615669)
- Acetylcysteine inhibits the reaction [3-monochloropropane-1, 2 diol ester results in increased expression of VDAC1 protein] (PMID 38408632)
- Acetylcysteine inhibits the reaction [chromium hexavalent ion results in increased expression of VDAC1 mRNA] (PMID 22858589)
- Acetylcysteine inhibits the reaction [Hydrogen Peroxide promotes the reaction [VDAC1 protein binds to VDAC1 protein]] (PMID 28343033)
- Acetylcysteine inhibits the reaction [Hydrogen Peroxide results in increased expression of VDAC1 protein] (PMID 28343033)
- Acetylcysteine inhibits the reaction [[mono-(2-ethylhexyl)phthalate co-treated with Carbonyl Cyanide m-Chlorophenyl Hydrazone] results in increased degradation of VDAC1 protein] (PMID 33161305)
- Acetylcysteine inhibits the reaction [quinocetone promotes the reaction [VDAC1 protein binds to VDAC1 protein]] (PMID 28343033)
- Acetylcysteine inhibits the reaction [quinocetone results in increased expression of VDAC1 protein] (PMID 28343033)
- Acetylcysteine inhibits the reaction [quinocetone promotes the reaction [VDAC2 protein binds to VDAC2 protein]] (PMID 29229420)
- Acetylcysteine inhibits the reaction [27-hydroxycholesterol results in increased expression of VEGFA mRNA] (PMID 27856279)
- Acetylcysteine inhibits the reaction [27-hydroxycholesterol results in increased secretion of VEGFA protein] (PMID 27856279)
- Acetylcysteine inhibits the reaction [Antimycin A results in increased expression of VEGFA mRNA] (PMID 35430258)
- Acetylcysteine inhibits the reaction [cobaltous chloride results in increased expression of VEGFA mRNA] (PMID 11886167, 13679210, 16309584)
- Acetylcysteine inhibits the reaction [cobaltous chloride results in increased expression of VEGFA protein] (PMID 13679210, 16309584)
- Acetylcysteine inhibits the reaction [Glucose results in increased expression of VEGFA protein] (PMID 39579577)
- Acetylcysteine inhibits the reaction [hydroxyethyl methacrylate results in decreased secretion of VEGFA protein] (PMID 19176594)
- Acetylcysteine inhibits the reaction [[Peanut Oil results in increased abundance of Particulate Matter] which results in decreased expression of VEGFA protein] (PMID 30878009)
- Acetylcysteine inhibits the reaction [[Peanut Oil results in increased abundance of Particulate Matter] which results in increased expression of VEGFA mRNA] (PMID 30878009)
- Acetylcysteine inhibits the reaction [sodium arsenite results in increased expression of VEGFA mRNA] (PMID 11641398, 15788408)
- Acetylcysteine inhibits the reaction [sodium arsenite results in increased secretion of VEGFA protein] (PMID 19622383)
- Acetylcysteine inhibits the reaction [[Tetradecanoylphorbol Acetate co-treated with Hydrogen Peroxide] results in increased secretion of VEGFA protein] (PMID 19910455)
- Acetylcysteine inhibits the reaction [Tetradecanoylphorbol Acetate results in increased secretion of VEGFA protein] (PMID 11214823)
- Acetylcysteine inhibits the reaction [[Tretinoin co-treated with Tetradecanoylphorbol Acetate] results in increased secretion of VEGFA protein] (PMID 19910455)
- Acetylcysteine promotes the reaction [ginsenoside Rg3 inhibits the reaction [Glucose results in increased expression of VEGFA protein]] (PMID 39579577)
- Acetylcysteine inhibits the reaction [27-hydroxycholesterol results in increased expression of VIM protein] (PMID 33131013)
- Acetylcysteine inhibits the reaction [3,4,5,3',4'-pentachlorobiphenyl results in increased expression of VIM mRNA] (PMID 28284859)
- Acetylcysteine inhibits the reaction [[Cadmium Chloride results in increased abundance of Cadmium] which results in increased expression of VIM protein] (PMID 34687772)
- Acetylcysteine inhibits the reaction [di-n-propyldithiocarbamate results in decreased expression of VIM protein] (PMID 32687844)
- Acetylcysteine inhibits the reaction [propiconazole results in increased expression of VIM protein] (PMID 34170130)
- [Chloroquine co-treated with Acetylcysteine] results in decreased expression of VMP1 mRNA (PMID 39701484)
- Acetylcysteine inhibits the reaction [quinocetone results in decreased expression of WNT1 protein] (PMID 28343033)
- Acetylcysteine inhibits the reaction [sodium arsenite results in increased expression of WTAP mRNA] (PMID 31004932)
- Acetylcysteine inhibits the reaction [sodium arsenite results in increased expression of WTAP protein] (PMID 31004932)
- Acetylcysteine inhibits the reaction [cinnamaldehyde inhibits the reaction [Tunicamycin results in increased splicing of XBP1 mRNA]] (PMID 35840659)
- Acetylcysteine inhibits the reaction [Doxorubicin inhibits the reaction [Tunicamycin results in increased splicing of XBP1 mRNA]] (PMID 35840659)
- Acetylcysteine inhibits the reaction [Ethylmercury Compounds results in increased splicing of XBP1 mRNA] (PMID 27511942)
- Acetylcysteine inhibits the reaction [shikonin inhibits the reaction [Tunicamycin results in increased splicing of XBP1 mRNA]] (PMID 35840659)
- Acetylcysteine inhibits the reaction [toxoflavin inhibits the reaction [Tunicamycin results in increased splicing of XBP1 mRNA]] (PMID 35840659)
- Acetylcysteine inhibits the reaction [XBP1 protein inhibits the reaction [Arsenic Trioxide results in increased abundance of Reactive Oxygen Species]] (PMID 21138464)
- Acetylcysteine inhibits the reaction [XBP1 protein inhibits the reaction [Hydrogen Peroxide results in increased abundance of Reactive Oxygen Species]] (PMID 21138464)
- Acetylcysteine inhibits the reaction [[Bortezomib co-treated with Butyrates] results in decreased expression of XIAP protein] (PMID 15173093)
- Acetylcysteine inhibits the reaction [[Bortezomib co-treated with Vorinostat] results in decreased expression of XIAP protein] (PMID 15173093)
- Acetylcysteine inhibits the reaction [cordycepin results in decreased expression of XIAP protein] (PMID 21310227)
- Acetylcysteine inhibits the reaction [diallyl trisulfide results in decreased expression of XIAP protein] (PMID 22578287)
- Acetylcysteine inhibits the reaction [Tosylphenylalanyl Chloromethyl Ketone results in increased cleavage of XIAP protein] (PMID 19679660)
- Acetylcysteine inhibits the reaction [2,2',4,4'-tetrabromodiphenyl ether results in decreased expression of XRCC1 mRNA] (PMID 18948301)
- Acetylcysteine inhibits the reaction [2,2',4,4'-tetrabromodiphenyl ether results in increased expression of XRCC3 mRNA] (PMID 18948301)
- Acetylcysteine inhibits the reaction [[manganese chloride results in increased abundance of Manganese] which results in increased expression of YY1 mRNA] (PMID 34310962)
- Acetylcysteine inhibits the reaction [[manganese chloride results in increased abundance of Manganese] which results in increased expression of YY1 protein] (PMID 34310962)
- Acetylcysteine inhibits the reaction [elesclomol results in increased expression of ZFAND2A mRNA] (PMID 18723479)
- Acetylcysteine inhibits the reaction [elesclomol results in increased expression of ZNF394 mRNA] (PMID 18723479)

Effects on cell and tissue processes:
- Acetylcysteine inhibits the reaction [Smoke analog affects actin cytoskeleton organization], in Endothelial Cells, Cell Line (PMID 25758670)
- Acetylcysteine inhibits the reaction [Antimycin A results in increased activation of cysteine-type endopeptidase activity], in Tongue, Cell Line, Tumor (PMID 32662599)
- Acetylcysteine inhibits the reaction [[sanguinarine results in increased chemical synthesis of Reactive Oxygen Species] which affects activation of cysteine-type endopeptidase activity], in HCT116 Cells (PMID 23660334)
- Acetylcysteine inhibits the reaction [thymoquinone results in increased activation of cysteine-type endopeptidase activity], in Kidney, Cell Line, Tumor (PMID 31298468)
- Acetylcysteine inhibits the reaction [[Arsenic Trioxide co-treated with Cisplatin] results in increased activation of cysteine-type endopeptidase activity involved in apoptotic process], in K562 Cells (PMID 29944906)
- Acetylcysteine inhibits the reaction [4-(N-methyl-N-nitrosamino)-1-(3-pyridyl)-1-butanone results in increased activation of protein kinase B activity], in Lung, Cell Line, Tumor (PMID 28321046)
- Acetylcysteine inhibits the reaction [Asbestos, Serpentine results in decreased activation of protein kinase B activity], in Lung, Epithelial Cells, Cell Line, Tumor (PMID 24735948)
- Acetylcysteine inhibits the reaction [Docosahexaenoic Acids results in increased activation of protein kinase B activity], in MCF-7 Cells (PMID 28807874)
- Acetylcysteine inhibits the reaction [Doxorubicin results in decreased activation of protein kinase B activity], in Intestine, Large, Cell Line, Tumor (PMID 31563593)
- Acetylcysteine inhibits the reaction [[epothilone A co-treated with Metformin] results in increased activation of protein kinase B activity], in Hep G2 Cells (PMID 29117515)
- Acetylcysteine inhibits the reaction [[epothilone A co-treated with Metformin] results in increased activation of protein kinase B activity], in Ovary, Cell Line, Tumor (PMID 29117515)
- Acetylcysteine inhibits the reaction [epothilone A results in increased activation of protein kinase B activity], in Hep G2 Cells (PMID 29117515)
- Acetylcysteine inhibits the reaction [epothilone A results in increased activation of protein kinase B activity], in Ovary, Cell Line, Tumor (PMID 29117515)
- Acetylcysteine inhibits the reaction [glabridin results in decreased activation of protein kinase B activity], in Prostate, Cell Line, Tumor (PMID 36029289)
- Acetylcysteine inhibits the reaction [Metformin results in increased activation of protein kinase B activity], in Hep G2 Cells (PMID 29117515)
- Acetylcysteine inhibits the reaction [Metformin results in increased activation of protein kinase B activity], in Ovary, Cell Line, Tumor (PMID 29117515)
- Acetylcysteine inhibits the reaction [Particulate Matter results in increased activation of protein kinase B activity], in A549 Cells (PMID 29329563)
- Acetylcysteine inhibits the reaction [Particulate Matter results in increased activation of protein kinase B activity], in Turbinates, Nasal Mucosa, Epithelial Cells, Cells, Cultured (PMID 32687961)
- Acetylcysteine inhibits the reaction [Silicon Dioxide results in increased activation of protein kinase B activity], in Keratinocytes, Cell Line (PMID 29894800)
- Acetylcysteine inhibits the reaction [tetrabromobisphenol A results in increased activation of protein kinase B activity], in MCF-7 Cells (PMID 30766661)
- Acetylcysteine results in decreased activation of protein kinase B activity, in Keratinocytes, Cell Line (PMID 29894800)
- [sodium arsenite affects amino acid metabolic process] which results in increased abundance of Acetylcysteine, in Hep G2 Cells (PMID 38734222)
- Acetylcysteine results in increased anoikis, in Lung, Cell Line, Tumor (PMID 21148404)
- Acetylcysteine promotes the reaction [sodium arsenite results in increased antioxidant activity], in HaCaT Cells (PMID 39490166)
- Acetylcysteine inhibits the reaction [alpha-pyrrolidinononanophenone results in increased apoptotic DNA fragmentation], in Neurons, Cell Line, Tumor (PMID 28578026)
- Acetylcysteine inhibits the reaction [Arsenic Trioxide results in increased apoptotic DNA fragmentation], in Lung, Epithelial Cells, Cell Line, Transformed (PMID 34303041)
- Acetylcysteine inhibits the reaction [geldanamycin results in increased apoptotic DNA fragmentation], in K562 Cells (PMID 24998639)
- Acetylcysteine inhibits the reaction [Plant Extracts results in increased apoptotic DNA fragmentation], in Stomach, Cell Line, Tumor (PMID 15527074)
- Acetylcysteine inhibits the reaction [Rotenone results in increased apoptotic DNA fragmentation], in Brain, Cell Line, Tumor (PMID 15120578)
- Acetylcysteine results in decreased apoptotic DNA fragmentation, in Testis (PMID 11786414)
- Acetylcysteine affects the reaction [CASC9 protein affects the reaction [Gemcitabine results in increased apoptotic process]], in Pancreas, Cell Line, Tumor (PMID 35913601)
- Acetylcysteine affects the reaction [cinnamaldehyde results in increased apoptotic process], in Liver, Cell Line, Tumor (PMID 15566391)
- Acetylcysteine affects the reaction [MYC protein affects apoptotic process], in Cell Line, Tumor, Skin (PMID 12226097)
- Acetylcysteine inhibits the reaction [10'(Z),13'(E),15'(E)-heptadecatrienylhydroquinone results in increased apoptotic process], in Hepatocytes, Cell Line, Tumor (PMID 23088786)
- Acetylcysteine inhibits the reaction [1,2,5,8-tetrahydroxy anthraquinone results in increased apoptotic process], in Esophagus, Cell Line, Tumor (PMID 33030807)
- Acetylcysteine inhibits the reaction [1,4-naphthoquinone analog results in increased apoptotic process], in A549 Cells (PMID 30871965)
- Acetylcysteine inhibits the reaction [1-(5-Isoquinolinesulfonyl)-2-Methylpiperazine results in increased apoptotic process], in Blood Cells, HL-60 Cells (PMID 10353256)
- Acetylcysteine inhibits the reaction [25-hydroxycholesterol results in increased apoptotic process], in Trophoblasts, Cell Line, Transformed (PMID 39197811)
- Acetylcysteine inhibits the reaction [3-(4-methylphenylsulfonyl)-2-propenenitrile promotes the reaction [entinostat results in decreased apoptotic process]], in U937 Cells (PMID 15964800)
- Acetylcysteine inhibits the reaction [3-(4-methylphenylsulfonyl)-2-propenenitrile promotes the reaction [Vorinostat results in decreased apoptotic process]], in U937 Cells (PMID 15964800)
- Acetylcysteine inhibits the reaction [3-oxo-29-noroleana-1,9(11),12-trien-2,20-dicarbonitrile results in increased apoptotic process], in Liver, Cell Line, Tumor (PMID 24036456)
- Acetylcysteine inhibits the reaction [5-methylselenylmethyl-2'-deoxyuridine results in increased apoptotic process], in HL-60 Cells (PMID 22002103)
- Acetylcysteine inhibits the reaction [5-nitroso-8-quinolinol results in increased apoptotic process], in Breast, Cell Line, Tumor (PMID 16497787)
- Acetylcysteine inhibits the reaction [5-phenylselenylmethyl-2'-deoxyuridine results in increased apoptotic process], in HL-60 Cells (PMID 22002103)
- Acetylcysteine inhibits the reaction [7-ketocholesterol results in increased apoptotic process], in Monocytes, U937 Cells (PMID 10754270)
- Acetylcysteine inhibits the reaction [[8-((4-chlorophenyl)thio)cyclic-3',5'-AMP affects cellular response to X-ray] which results in decreased apoptotic process], in Blood, Cell Line, Tumor (PMID 38042493)
- Acetylcysteine inhibits the reaction [AGT protein modified form results in increased apoptotic process], in Human Umbilical Vein Endothelial Cells (PMID 31957488)
- Acetylcysteine inhibits the reaction [alpha-pyrrolidinononanophenone results in increased apoptotic process], in Neurons, Cell Line, Tumor (PMID 28578026)
- Acetylcysteine inhibits the reaction [alvocidib results in increased apoptotic process], in U937 Cells (PMID 11464216)
- Acetylcysteine inhibits the reaction [Antimycin A results in increased apoptotic process], in Tongue, Cell Line, Tumor (PMID 32662599)
- Acetylcysteine inhibits the reaction [Antimycin A results in increased apoptotic process], in Adipose Tissue, Mesenchymal Stem Cells, Cells, Cultured (PMID 35430258)
- Acetylcysteine inhibits the reaction [APP results in increased apoptotic process], in Bone Marrow, Cell Line, Tumor (PMID 12684028)
- Acetylcysteine inhibits the reaction [Arsenic Trioxide analog results in increased apoptotic process], in HL-60 Cells (PMID 19468689)
- Acetylcysteine inhibits the reaction [Arsenic Trioxide promotes the reaction [Cisplatin results in increased apoptotic process]], in Blood, Cell Line, Tumor (PMID 29944906)
- Acetylcysteine inhibits the reaction [Arsenic Trioxide promotes the reaction [Cisplatin results in increased apoptotic process]], in K562 Cells (PMID 29944906)
- Acetylcysteine inhibits the reaction [Arsenic Trioxide promotes the reaction [FAS results in increased apoptotic process]], in HeLa Cells (PMID 15382040)
- Acetylcysteine inhibits the reaction [Arsenic Trioxide promotes the reaction [Poly I-C results in increased apoptotic process]], in Hepatocytes, Cell Line, Tumor (PMID 21418039)
- Acetylcysteine inhibits the reaction [Arsenic Trioxide promotes the reaction [Resveratrol results in increased apoptotic process]], in Lung, Cell Line, Tumor (PMID 26772155)
- Acetylcysteine inhibits the reaction [Arsenic Trioxide promotes the reaction [Vitamin K 2 results in increased apoptotic process]], in HL-60 Cells (PMID 24273890)
- Acetylcysteine inhibits the reaction [Arsenic Trioxide results in increased apoptotic process], in Cell Line, Tumor (PMID 10721769)
- Acetylcysteine inhibits the reaction [Arsenic Trioxide results in increased apoptotic process], in HeLa Cells (PMID 12063550)
- Acetylcysteine inhibits the reaction [Arsenic Trioxide results in increased apoptotic process], in Bone Marrow, Myeloid Cells, Cell Line, Tumor (PMID 12513784)
- Acetylcysteine inhibits the reaction [Arsenic Trioxide results in increased apoptotic process], in T-Lymphocytes, Cell Line, Tumor (PMID 12750841)
- Acetylcysteine inhibits the reaction [Arsenic Trioxide results in increased apoptotic process], in HT29 Cells (PMID 19771260)
- Acetylcysteine inhibits the reaction [Arsenic Trioxide results in increased apoptotic process], in Lung, Cell Line, Tumor (PMID 26772155)
- Acetylcysteine inhibits the reaction [Arsenic Trioxide results in increased apoptotic process], in Lymphoid Tissue, Cell Line, Tumor (PMID 20408844)
- Acetylcysteine inhibits the reaction [Artesunate results in increased apoptotic process], in Urinary Bladder, Cell Line, Tumor (PMID 33002460)
- Acetylcysteine inhibits the reaction [aumolertinib results in increased apoptotic process], in Lung, Cell Line, Tumor (PMID 34219533)
- Acetylcysteine inhibits the reaction [Auranofin results in increased apoptotic process], in Bone Marrow, Myeloid Cells, Cell Line, Tumor (PMID 15159275)
- Acetylcysteine inhibits the reaction [aurin results in increased apoptotic process], in Skin, Cell Line, Tumor (PMID 25477506)
